A KEGG ortholog group

## Functional classification
* KEGG Orthology (KO) > Not Included in Pathway or Brite > Unclassified: metabolism > Enzymes with EC numbers
* Enzymes > 3. Hydrolases > 3.2  Glycosylases > 3.2.1  Glycosidases, i.e. enzymes that hydrolyse O- and S-glycosyl compounds > 3.2.1.227  this ortholog

Name of this ortholog: N-acetyllactosaminidase
KEGG ortholog K27981
EC: 3.2.1.227

## Cross-references
* CAZy: GH20

## References
* Vuillemin M et al. Discovery of Lacto-N-Biosidases and a Novel N-Acetyllactosaminidase Activity in the CAZy Family GH20: Functional Diversity and Structural Insights. Chembiochem e202400710 (2024) PMID:39239753
